Organism: Homo sapiens
Source: CollecTRI2
Regulator class: DNA-binding transcription factor
Content: signed links from curated resources and from text mining of abstracts (ExTRI2); counts in brackets are statements of an increase or a decrease

Activated targets (2):
- GMNN (geminin DNA replication inhibitor): ExTRI2 (4 up, 0 down); PMID 19253404, 19250931
- ZIC2 (Zic family zinc finger 2): ExTRI2 (4 up, 0 down); PMID 19250931, 19253404

Repressed targets (6):
- SOX11 (SRY-box transcription factor 11): ExTRI2 (2 up, 1 down); PMID 19250931
- SOX2 (SRY-box transcription factor 2): ExTRI2 (1 up, 1 down); PMID 19250931
- SOX3 (SRY-box transcription factor 3): ExTRI2 (1 up, 1 down); PMID 19250931
- SOX6 (SRY-box transcription factor 6): ExTRI2 (1 up, 1 down); PMID 19250931
- ZIC1 (Zic family zinc finger 1): ExTRI2 (1 up, 2 down); PMID 19250931
- ZIC3 (Zic family zinc finger 3): ExTRI2 (1 up, 2 down); PMID 19250931

Targets with no sign in the literature, given a positive sign by the database's default rules (1):
- NOTCH1 (notch receptor 1): ExTRI2; PMID 19253404

Regulator: FOXD4L1 (forkhead box D4 like 1)
